Oxidized glutathione (cpd00111) in ModelSEED biochemistry

formula C20H30N6O12S2, charge -2, mass 610.0; SMILES [NH3+][C@@H](CCC(=O)N[C@@H](CSSC[C@H](NC(=O)CC[C@H]([NH3+])C(=O)[O-])C(=O)NCC(=O)[O-])C(=O)NCC(=O)[O-])C(=O)[O-]; InChIKey YPZRWBKMTBYPTK-BJDJZHNGSA-L

Synonyms: (2S,2'S)-5,5'-[disulfanediylbis({(2R)-3-[(carboxylatomethyl)amino]-3-oxopropane-1,2-diyl}imino)]bis(2-azaniumyl-5-oxopentanoate); GSSG; Glutathione disulfide; Oxidized glutathione glucose substituted; Oxiglutatione; glutathione disulfide; glutathione disulfide dianion; glutathione ox

KEGG C00127; MetaCyc OXIDIZED-GLUTATHIONE; ChEBI 58297; BiGG gthox

Formed in:
- NAD + 2 GSH <=> NADH + H+ + Oxidized glutathione (rxn00070, EC 1.8.1.7)
- NADP + 2 GSH <=> NADPH + H+ + Oxidized glutathione (rxn00086, EC 1.6.4.2, 1.8.1.7)
- O2 + 2 GSH => H2O2 + Oxidized glutathione (rxn00090, EC 1.8.3.3)
- H2O2 + 2 GSH => 2 H2O + Oxidized glutathione (rxn00205, EC 1.11.1.9)
- 2 GSH => 2 H+ + Oxidized glutathione (rxn00353, EC 1.8.4.-)
- 2 GSH + Dehydroascorbate <=> L-Ascorbate + H+ + Oxidized glutathione (rxn00821, EC 1.8.5.1)
- 2 GSH + Cystine <=> Oxidized glutathione + 2 Cysteine (rxn00822, EC 1.8.4.4)
- 2 GSH + L-Cystine <=> 2 L-Cysteine + Oxidized glutathione (rxn00826, EC 1.8.4.4)
- 2 GSH + Homocystine <=> Oxidized glutathione + 2 Homocysteine (rxn00956, EC 1.8.4.1)
- 2 GSH + Chloroquinol <=> Oxidized glutathione + Quinol (rxn03579, EC 1.97.1.-)
- 2 GSH + 2,5-Dichlorohydroquinone <=> H+ + Cl- + Oxidized glutathione + Chloroquinol (rxn03581, EC 2.5.1.-)
- 2 GSH + Tetrachlorohydroquinone <=> H+ + Cl- + Oxidized glutathione + 2,3,6-Trichlorohydroquinone (rxn03702, EC 1.8.99.-, 2.5.1.-)
- 2 GSH + 2,3,6-Trichlorohydroquinone <=> Cl- + Oxidized glutathione + 2,6-Dichlorohydroquinone (rxn03703, EC 1.21.4.a, 1.8.99.-)
- 2 GSH + H+ + Methylarsonate => H2O + Oxidized glutathione + Methylarsonite (rxn04005, EC 1.20.4.2)
- 2 GSH + 5(S)-HPETE => H2O + Oxidized glutathione + 5-HETE (rxn04840, EC 1.11.1.9)
- 2 GSH + 15(S)-HPETE => H2O + Oxidized glutathione + 15(S)-HETE (rxn04841, EC 1.11.1.9)
- 2 GSH + H2S2O3 => H+ + Sulfite + Oxidized glutathione + H2S (rxn06060, EC 2.8.1.3)
- 2 GSH + Insulin <=> Oxidized glutathione + Insulin dithiol (rxn06256, EC 1.8.4.2)
- 2 GSH + Lipid hydroperoxide <=> 2 H2O + Oxidized glutathione + Lipid (rxn06330, EC 1.11.1.12)
- 2 GSH + Methylarsonate <=> Oxidized glutathione + Methylarsonite (rxn06962, EC 1.20.4.2)
- 2 GSH + H+ + Arsenate => H2O + Oxidized glutathione + Arsenite (rxn08171)
- 2 GSH + protein disulfide isomerase II (oxidized) <=> 2 H+ + Oxidized glutathione + protein disulfide isomerase II (reduced) (rxn08368)
- 2 GSH + periplasmic disulfide isomerase/thiol-disulphide oxidase (oxidized) <=> 2 H+ + Oxidized glutathione + periplasmic disulfide isomerase/thiol-disulphide oxidase (reduced) (rxn08370)
- 2 GSH + glutaredoxin (oxidized) <=> Oxidized glutathione + glutaredoxin (reduced) (rxn08670, EC 1.8.4.2)
- Oxidized glutathione [inside] <=> Oxidized glutathione [outside] (rxn08674)
- 2 GSH + Insulin <=> Oxidized glutathione + Reduced insulin (rxn11967, EC 1.8.4.2)
- 2 GSH + S-sulfocysteine <=> Sulfite + L-Cysteine + Oxidized glutathione (rxn12682)
- O2 + 2 GSH + H+ + 15-Demethoxy-epsilon-rhodomycin => H2O + CO2 + Oxidized glutathione + beta-Rhodomycin (rxn16179)
- 4 GSH + 2 H+ + Selenite => 3 H2O + Oxidized glutathione + Selenodiglutathione (rxn16208)
- GSH + Selenodiglutathione <=> Oxidized glutathione + Glutathioselenol (rxn16209)
- 2 GSH + H+ + A-LIPID-HYDROPEROXIDE <=> 2 H2O + Oxidized glutathione + Lipids (rxn17047, EC 1.11.1.12)
- 2 GSH + Cystine <=> 2 L-Cysteine + Oxidized glutathione (rxn17273, EC 1.8.4.4)
- 2 GSH + 2,5-DCHQ <=> H+ + Cl- + Oxidized glutathione + Chloroquinol (rxn20043)
- 2 GSH + Ox-Glutaredoxins <=> Oxidized glutathione + Red-Glutaredoxins (rxn20612, EC 1.8.4.2)
- 2 GSH + Protein-Disulfides <=> Oxidized glutathione + Protein-Dithiols (rxn20613, EC 1.8.4.2)
- GSH + GS-HPV I <=> Oxidized glutathione + HPV (rxn21209)
- 2 GSH + Adenylylselenate => AMP + 2 H+ + Oxidized glutathione + Selenite (rxn23130, EC 1.8.4.9)
- 2 GSH + 2-hydroxyethyldisulfide <=> Oxidized glutathione + 2 Thioglycol (rxn26362)
- 2 GSH + Arsenate <=> Oxidized glutathione + Arsenite (rxn30980)
- 0.5 O2 + 2 GSH => H2O + Oxidized glutathione (rxn34003, EC 1.11.1.9)
- GSH + Pantethine => Oxidized glutathione + Pantetheine (rxn38698)
- 2 GSH + Homocystine <=> Oxidized glutathione + 2 Homocysteine (rxn39282)
- 2 GSH + a hydroperoxy polyunsaturated fatty acid <=> H2O + Oxidized glutathione + a hydroxy polyunsaturated fatty acid (rxn49251)
- 2 GSH + L-dehydroascorbate <=> L-Ascorbate + H+ + Oxidized glutathione (rxn49624)
- 2 GSH + 13(S)-HPODE => H2O + Oxidized glutathione + 13(S)-HODE (rxn52709)
- 2 GSH + 12(S)-HPETE => H2O + Oxidized glutathione + 12(S)-HETE (rxn53006)
- GSH + 2-(glutathion-S-yl)-hydroquinone <=> Oxidized glutathione + Quinol (rxn53225)
- 2 GSH + Lipid hydroperoxide <=> H2O + Alcohol + Oxidized glutathione (rxn55296)
- 2 GSH + t-butyl hydroperoxide => H2O + Oxidized glutathione + 2-methyl-2-propanol (rxn56708)
- 2 GSH + cumene hydroperoxide => H2O + Oxidized glutathione + 1-hydroxycumene (rxn56757)
Consumed in:
- CoA + Oxidized glutathione <=> GSH + CoA-glutathione (rxn00824, EC 1.8.4.3)
- H2O + Oxidized glutathione + Pyrimidodiazepine <=> 2 GSH + 6-Pyruvoyltetrahydropterin (rxn02800, EC 1.5.4.1)
- AMP + H+ + Sulfite + Oxidized glutathione <=> 2 GSH + APS (rxn03983, EC 1.8.4.9)
- Oxidized glutathione + Protein dithiol <=> 2 GSH + Protein disulfide (rxn06527, EC 1.8.4.2)
- Oxidized glutathione + [Xanthine dehydrogenase] <=> 2 GSH + [Xanthine oxidase] (rxn06564, EC 1.8.4.7)
- H+ + Cl- + Oxidized glutathione + Quinol <=> 2 GSH + Chloroquinol (rxn06893, EC 2.5.1.-)
- Oxidized glutathione + 2 mycothiol (reduced) <=> 2 GSH + mycothiol (oxidized - dimer) (rxn10794)
- H2O + Oxidized glutathione + Pyrimidodiazepines <=> 2 GSH + 6-Pyruvoyltetrahydropterin (rxn17249, EC 1.5.4.1)
- Oxidized glutathione + Xanthine-dehydrogenases <=> 2 GSH + Xanthine-oxidases (rxn17274, EC 1.8.4.7)
- Oxidized glutathione => H2O2 + 2 GSH (rxn30681)
- AMP + Sulfite + Oxidized glutathione => 2 GSH + 3-phosphoadenylylsulfate (rxn34005, EC 1.8.4.9)
- H+ + Cl- + Oxidized glutathione + Quinol <=> 2 GSH (rxn47850)
- Oxidized glutathione <=> GSH + S-Sulfanylglutathione (rxn60673)